Plasmacytoid dendritic cells during COVID-19: Ally or adversary?
Plasmacytoid dendritic cells during COVID-19: Ally or adversary?. Renée Marije Van der Sluis, et al. Cell Rep. 2022 Jul 14 ;40(4):111148-111148. PMC9279298, F1

Sensing of SARS-CoV-2SARS-CoV-2 genomic RNA can be sensed by different RNA-driven pattern recognition receptors. Which RNA sensor is activated is determined by the mechanisms of viral entry: membrane fusion (indicated for the epithelial cell on the left) or viral particle uptake (indicated for the pDC on the right). Fusion of the SARS-CoV-2 membrane with the cellular membrane of epithelial cells requires the cellular receptors ACE2, TMRPSS2, and in some cases, NRP1/CD304. This allows the viral RNA to be detected by cytosolic RNA sensors RIG-I/MDA5, which will activate transcription factors IRF3 and nuclear factor κB (NF-κB), leading to production of type I IFNα, type III IFNλ1, and various pro-inflammatory cytokines and chemokines. SARS-CoV-2 utilizes several mechanisms to counter sensing via the RIG-I/MDA5 pathway and subsequent IFN production, which is reviewed in detail elsewhere (). Uptake of viral particles, for example, by endocytosis, does not require the receptors that mediate fusion of the viral and cellular membranes. Instead, the virus is engulfed into a cellular vesicle, where it triggers TLR7, starting a signaling cascade that includes MyD88 and IRAK4, ultimately activating the transcription factors IRF7 and NF-κB that will facilitate production of type I IFNα, type III IFNλ1, CXCL10, and other cytokines and chemokines. The interaction of SARS-CoV-2 with NRP1/CD304 can inhibit IFNα production by pDCs, but the molecular mechanisms are currently unknown. pDCs can also sense SARS-CoV-2’s glycosylated envelope protein via TLR2, and this leads specifically to IL-6 production in pDCs. Figure was created with BioRender.com.

Automatic matches of the figure's words to Homo sapiens gene names (unchecked): ACE2, TMPRSS2, MAVS, IRF3, PDC, IL6, CD80, TLR2, IRAK4, MYD88, IRF7, TLR7
